# tetracycline 11a-monooxygenase, tetracycline resistance protein
KEGG ortholog K18221
Symbol: tetX
EC: 1.14.13.231

[Reactions catalysed]
  Tetracycline + NADPH + H+ + Oxygen <=> 11a-Hydroxytetracycline + NADP+ + H2O (R11449)
  Oxytetracycline + NADPH + H+ + Oxygen <=> 11a-Hydroxyoxytetracycline + NADP+ + H2O (R11525)
  Chlortetracycline + NADPH + H+ + Oxygen <=> 11a-Hydroxy-7-chlortetracycline + NADP+ + H2O (R11526)

[Pathways]
  Tetracycline biosynthesis (map00253)
  Biosynthesis of secondary metabolites (map01110)

[Functional classification]
  KEGG Orthology (KO) > Brite Hierarchies > Protein families: signaling and cellular processes > Antimicrobial resistance genes
  Enzymes > 1. Oxidoreductases > 1.14  Acting on paired donors, with incorporation or reduction of molecular oxygen > 1.14.13  With NADH or NADPH as one donor, and incorporation of one atom of oxygen into the other donor > 1.14.13.231  tetracycline 11a-monooxygenase
  Antimicrobial resistance genes > Gene variants > Tetracycline resistance genes > Others

[Cross-references]
  COG: COG0654

[References]
  Speer BS et al. Evidence that a novel tetracycline resistance gene found on two Bacteroides transposons encodes an NADP-requiring oxidoreductase. J Bacteriol 173:176-83 (1991) PMID:1846135
  Yang W et al. TetX is a flavin-dependent monooxygenase conferring resistance to tetracycline antibiotics. J Biol Chem 279:52346-52 (2004) doi:10.1074/jbc.M409573200
  Thaker M et al. The tetracycline resistome. Cell Mol Life Sci 67:419-31 (2010) doi:10.1007/s00018-009-0172-6
  Ghosh S et al. Sphingobacterium sp. strain PM2-P1-29 harbours a functional tet(X) gene encoding for the degradation of tetracycline. J Appl Microbiol 106:1336-42 (2009) doi:10.1111/j.1365-2672.2008.04101.x
  Rudra P et al. High Levels of Intrinsic Tetracycline Resistance in Mycobacterium abscessus Are Conferred by a Tetracycline-Modifying Monooxygenase. Antimicrob Agents Chemother 62:AAC.00119-18 (2018) doi:10.1128/AAC.00119-18
